CGP 20712A
Homo sapiens, Comparative Toxicogenomics Database, MeSH C049763

CGP 20712A binds to protein:
- ADRB1 (PMID 12535855)

Interactions in context:
- CGP 20712A affects the reaction [Alprenolol results in increased activity of ADRB1 protein] (PMID 12761341)
- CGP 20712A affects the reaction [Pindolol results in increased activity of ADRB1 protein] (PMID 12761341)
- CGP 20712A binds to and results in decreased activity of ADRB1 protein (PMID 11562432, 14730417)
- [CGP 20712A binds to and results in decreased activity of ADRB1 protein] which results in decreased abundance of Cyclic AMP (PMID 14730417)
- CGP 20712A inhibits the reaction [[Acebutolol co-treated with ADRB1] results in increased abundance of Cyclic AMP] (PMID 12761341)
- CGP 20712A inhibits the reaction [Acebutolol results in increased activity of ADRB1 protein] (PMID 12761341)
- CGP 20712A inhibits the reaction [[Carvedilol co-treated with ADRB1] results in increased abundance of Cyclic AMP] (PMID 12761341)
- CGP 20712A inhibits the reaction [Carvedilol results in increased activity of ADRB1 protein] (PMID 12761341)
- CGP 20712A inhibits the reaction [[CGP 12177 co-treated with ADRB1] results in increased abundance of Cyclic AMP] (PMID 12761341)
- CGP 20712A inhibits the reaction [CGP 12177 results in increased activity of ADRB1 protein] (PMID 12761341)
- CGP 20712A inhibits the reaction [cyanopindolol binds to ADRB1 protein] (PMID 14730417)
- CGP 20712A inhibits the reaction [Iodocyanopindolol binds to ADRB1 protein] (PMID 10344530)
- CGP 20712A inhibits the reaction [Isoproterenol results in increased activity of ADRB1 protein] (PMID 12761341)
- CGP 20712A inhibits the reaction [[Labetalol co-treated with ADRB1] results in increased abundance of Cyclic AMP] (PMID 12761341)
- CGP 20712A inhibits the reaction [Labetalol results in increased activity of ADRB1 protein] (PMID 12761341)
- CGP 20712A binds to and results in decreased activity of ADRB2 protein (PMID 14730417)
- [CGP 20712A binds to and results in decreased activity of ADRB2 protein] which results in decreased abundance of Cyclic AMP (PMID 14730417)
- CGP 20712A inhibits the reaction [cyanopindolol binds to ADRB2 protein] (PMID 14730417)
- CGP 20712A binds to and results in decreased activity of ADRB3 protein (PMID 14730417)
- [CGP 20712A binds to and results in decreased activity of ADRB3 protein] which results in decreased abundance of Cyclic AMP (PMID 14730417)
- CGP 20712A binds to and results in increased activity of ADRB3 protein (PMID 1682311)
- CGP 20712A inhibits the reaction [cyanopindolol binds to ADRB3 protein] (PMID 14730417)
